MNXR143361: Demand mhpglu

Reaction: 5-methyltetrahydropteroyltri-L-glutamate (MNXM733156) [side 1] = 5-methyltetrahydropteroyltri-L-glutamate (MNXM733156) [side 2]
Mass and charge balanced. Transport between compartments.
Compounds:
- 5-methyltetrahydropteroyltri-L-glutamate (MNXM733156; chebi:58207), C30H35N9O12, charge -4, SMILES CN1C2=C(N=C(N)NC2=O)NC[C@@H]1CNC1=CC=C(C(=O)N[C@@H](CCC(=O)N[C@@H](CCC(=O)N[C@@H](CCC(=O)[O-])C(=O)[O-])C(=O)[O-])C(=O)[O-])C=C1

The same reaction in each source database:
- BiGG SK_5mthglu_c (Demand mhpglu): 5 Methyltetrahydropteroyltri L glutamate C25H36N8O12 [model boundary] = 5 Methyltetrahydropteroyltri L glutamate C25H36N8O12 [cytosol]
